Signaling pathways and transcription factors supporting or affecting the barrier phenotype of CNS-ECs
Glial influence on the Blood Brain Barrier. Jorge Ivan Alvarez, et al. Glia. 2013 Dec;61(12):1939-1958. PMC4068281, F3

Signaling pathways and transcription factors supporting or affecting the barrier phenotype of CNS-ECs. The Wnt and Hh signaling pathways as well as the nrf-2 and ERG transcription factors appear to be playing a dominant role in promoting barrier properties at the junctional complex level. The Nf-κβ signaling pathway and the transcription factor snail seem to act as dominant negative regulators. Additional factors promoting or affecting the expression of junctional molecules and the BBB phenotype are included. Blue arrows indicate activation/stimulation and red lines denote downregulation/blockage. Akt (protein kinase B), Ang-1-2 (angiopoietin 1 and 2), ARE (antioxidant response elements), Cl-3 (claudin-3), Cl-5 (claudin-5), eNOs (endothelial nitric oxide synthase), ERG (ETS-related gene), Foxo1 (Forkhead box protein O1), Fz (frizzled), Gli (glioma-associated oncogene family zinc finger), IKK-α and -β (inhibitor of kappa B kinase α and β), LRP5/6 (low-density lipoprotein receptor-related protein 5), NF-κβ (nuclear factor kappa B), Nkx2-1 (NK2 homeobox 1), NQO-1 (NADPH-dehydrogenase quinone-1), NR2F2 (nuclear receptor subfamily 2, group F, member 2), nrf-2 (nuclear factor (erythroid-derived 2)-like 2), occ (occludin), PI3K (Phosphatidylinositide 3-kinase), PKC (Protein kinase C), Ptch1 (Patched1), ROS (reactive oxygen species), Shh (Sonic Hegdehog), Smo (smoothened), Tie2 (receptor tyrosine kinase 2), VE-cad (VE-cadherin), VEGFR (vascular endothelial growth factor receptor), YY1 (Ying and Yang 1 protein) and ZO1 (zonula occludens 1).

Candidate Homo sapiens genes, from OCR of the figure and alias matching: FYN, LYN, SHH, CTNNB1, SOX18, SP3, ERG, NKX2-1, NQO1
Candidate Mus musculus genes, from OCR of the figure and alias matching: Ang2, pk, Fyn, Lyn, Rip, Shh, Ctnnb1, Sox18, Sp3, Erg, Nkx2-1, Nq1, 106821731
